A glycan

## Properties
  Mass: 2119 (Cer)
  Composition: (Gal)4 (GalNAc)2 (Glc)1 (GlcNAc)3 (LFuc)2 (Cer)1

This glycan is (Gal)4 (GalNAc)2 (Glc)1 (GlcNAc)3 (LFuc)2 (Cer)1.
KEGG glycan G00973

## Cross-references
  CCSD
  GlyTouCan: G34683KF
  JCGGDB: JCGG-STR030364
  LipidBank: GSG1399
